Hydrocodone and guaifenesin
KEGG drug D11087
Also called: Flowtuss (TN)

Properties
Component: (Hydrocodone bitartrate | Hydrocodone | Hydrocodone hydrochloride), Guaifenesin

Efficacy
Antitussive, Expectorant

Classification
Anatomical Therapeutic Chemical (ATC) classification > R RESPIRATORY SYSTEM > R05 COUGH AND COLD PREPARATIONS > R05F COUGH SUPPRESSANTS AND EXPECTORANTS, COMBINATIONS > R05FA Opium derivatives and expectorants > R05FA02 Opium derivatives and expectorants
USP drug classification > Respiratory Tract/Pulmonary Agents > Cold-Cough > Guaifenesin/ Hydrocodone Bitartrate

Comment
ATC code: R05FA02

Cross-references
CAS: 941568-01-0
PubChem: 375581034
